Compound: Methyridine
KEGG compound C18396

Properties:
- Formula: C8H11NO
- Exact mass: 137.0841
- Mol weight: 137.18

Cross-references:
- CAS: 114-91-0
- PubChem: 124489070
- ChEBI: 81729
